Molecular mechanism for Elovl5 control of mTORC2, FoxO1-S256 phosphorylation, and hepatic GNG
Elovl5 regulates the mTORC2-Akt-FOXO1 pathway by controlling hepatic cis-vaccenic acid synthesis in diet-induced obese mice. Sasmita Tripathy, et al. J Lipid Res. 2013 Jan;54(1):71-84. PMC3520542, F13

Molecular mechanism for Elovl5 control of mTORC2, FoxO1-S256 phosphorylation, and hepatic GNG. See the text for details. Green arrow indicates increased response, and red arrow indicates decreased response.

Text mining of the figure suggests these Homo sapiens genes: FADS2, FADS1, ELOVL2, ELOVL5, RICTOR, FASN, ELOVL6, PCK1
